# Lupinate
KEGG compound C01513
Also called: Lupinic acid; 3-[N6-(4-Hydroxyisopentenyl)adeninyl]-L-alanine; (S)-2-Amino-3-{[(E)-4-hydroxy-3-methylbut-2-enylamino]purin-9-yl}propanoic acid

[Properties]
* Formula: C13H18N6O3
* Exact mass: 306.1440
* Mol weight: 306.32

[Reactions]
* O-Acetyl-L-serine + Zeatin <=> Lupinate + Acetate (R03133, EC 2.5.1.50)

[Pathways]
* Zeatin biosynthesis (map00908)
* Biosynthesis of secondary metabolites (map01110)

[Cross-references]
* CAS: 67392-79-4
* PubChem: 4679
* ChEBI: 15877 30886 6572
* NIKKAJI: J14.630G
